Folate biosynthesis in Saccharomyces cerevisiae S288C
Subsystem of Smallbone2013 - Yeast metabolic model with modular rate law (BioModels BIOMD0000000472), a genome-scale metabolic model of Saccharomyces cerevisiae S288C. It holds 1 reaction.
The model assigns no subsystems; reactions are grouped by the KEGG pathway of their KEGG reaction, so a group may be only a fragment of its pathway.

1. dihydrofolate reductase
   dihydrofolic acid + NADPH ⇌ NADP(+) + THF  (cell)